Organism: Synechococcus sp. (strain CC9311)

Sub-pathway: (S)-dihydroorotate from bicarbonate
Step 2 of 3: Aspartate carbamoyltransferase catalytic subunit, gene pyrB (sync_0343), UniProt Q0ID96, EC 2.1.3.2
  carbamoyl phosphate + L-aspartate = N-carbamoyl-L-aspartate + phosphate + H(+) [RHEA:20013]
  Function: Catalyzes the condensation of carbamoyl phosphate and aspartate to form carbamoyl aspartate and inorganic phosphate, the committed step in the de novo pyrimidine nucleotide biosynthesis pathway.
  Evidence for the pathway: by sequence model

Sub-pathway: UMP from orotate
Step 2 of 2: Orotidine 5'-phosphate decarboxylase, gene pyrF (sync_2200), UniProt Q0I824, EC 4.1.1.23
  orotidine 5'-phosphate + H(+) = UMP + CO2 [RHEA:11596]
  Function: Catalyzes the decarboxylation of orotidine 5'-monophosphate (OMP) to uridine 5'-monophosphate (UMP).
  Evidence for the pathway: by sequence model

Pathway: UMP biosynthesis via de novo pathway (pyrimidine metabolism) in Synechococcus sp. (strain CC9311).
